Fkbp10 (MGI:MGI:104769)
GO-CAM causal activity model. Organism: Mus musculus.

Annotated activities:
- Fkbp10 has FK506 binding [PMID 7493967]
- Fkbp10 acts causally upstream of or within peptidyl-proline modification [PMID 7493967]
- Fkbp10 acts causally upstream of or within extracellular matrix assembly [PMID 28774593]
- Fkbp10 acts causally upstream of or within peptidyl-lysine hydroxylation (occurs in bone) [PMID 28206698]
- Fkbp10 acts causally upstream of or within peptidyl-lysine hydroxylation (occurs in bone; occurs in fibroblast) [PMID 24777781]
- Fkbp10 acts causally upstream of or within collagen fibril organization (occurs in bone; input collagen type I trimer) [PMID 24777781]
- Fkbp10 acts causally upstream of or within collagen fibril organization (occurs in bone) [PMID 28206698]
- Fkbp10 acts causally upstream of or within in utero embryonic development [PMID 24777781]
- Fkbp10 acts causally upstream of or within wound healing [PMID 28774593]
- Fkbp10 acts causally upstream of or within aorta morphogenesis (occurs in aorta) [PMID 24777781]
- Fkbp10 has peptidyl-prolyl cis-trans isomerase activity [PMID 7493967]
- Fkbp10 has protein binding; input Ssbp2 [PMID 11591653]
Other statements:
- Fkbp10 (located in endoplasmic reticulum (part of fibroblast)) [PMID 24777781]
- Fkbp10 (located in endoplasmic reticulum) [GO_REF:0000008]
- Fkbp10 (located in membrane) [PMID 7493967]
- Fkbp10 (located in mitochondrial intermembrane space) [PMID 25002142]